One subsystem of Richards2016 - Genome-scale metabolic reconstruction of Methanococcus maripaludis (iMR539) (BioModels BIOMD0000001099), a genome-scale metabolic model of Methanococcus maripaludis: 4 reactions and 9 genes.

1. Dihydrolipoamide:NAD+ oxidoreductase, EC 1.8.1.4
   NAD + Dihydrolipoamide <-> H+ + NADH + Lipoamide  (cytosol)
   Genes: MMP1332

2. (S)-Malate hydro-lyase, EC 4.2.1.2
   L-Malate <-> Fumarate + H2O  (cytosol)
   Genes: MMP0130 or MMP1548

3. Succinate:CoA ligase (ADP-forming), EC 6.2.1.4, 6.2.1.5
   CoA + Succinate + ATP <-> Phosphate + ADP + Succinyl-CoA  (cytosol)
   Genes: MMP1105 and MMP0955

4. 2-oxoglutarate synthase (rev), EC 1.2.7.3
   H+ + CO2 + Reducedferredoxin + Succinyl-CoA <-> CoA + 2-Oxoglutarate + Oxidizedferredoxin  (cytosol)
   Genes: MMP1687 and MMP1316 and MMP0003 and MMP1315

Genes: MMP1332, MMP0130, MMP1548, MMP1105, MMP0955, MMP1687, MMP1316, MMP0003, MMP1315

Subsystem: TCA Cycle